NEK11 (Homo sapiens): relations recorded in PhosphoSitePlus

NEK11 controls phosphorylation of BLM [PMID 20068231, 21712546, 23186163, 24239288, 25159151, 25794620]; CDC25A [PMID 14603323, 14681206, 14752276, 15798217, 19734889, 20348946 and 3 more].
NEK11 has its phosphorylation controlled by CHEK1 [PMID 19734889].